A lipid-related gene of Mus musculus (LIPID MAPS Proteome Database).

Similarity: Belongs to the cytochrome P450 family.
GO function: cholesterol 24-hydroxylase activity (IEA); heme binding (IEA); iron ion binding (IEA)
GO process: cholesterol catabolic process (IEA); xenobiotic metabolic process (IEA)
Domains: Cytochrome P450; Cytochrome P450, E-class, group I; Cytochrome P450, conserved site

The entry described above is Cyp46a1, cytochrome P450, family 46, subfamily a, polypeptide 1 (Mus musculus).